Reaction: (1S,2R)-naphthalene 1,2-oxide (MNXM2885) = 1-naphthol (MNXM4238)
Mass and charge balanced.
Compounds:
- (1S,2R)-naphthalene 1,2-oxide (MNXM2885; chebi:34001), C10H8O, charge 0, SMILES C1=CC=C2C(=C1)C=C[C@H]1O[C@@H]21
- 1-naphthol (MNXM4238; chebi:10319), C10H8O, charge 0, SMILES OC1=C2C=CC=CC2=CC=C1

The same reaction in each source database:
- KEGG: (1S,2R)-Naphthalene 1,2-oxide <=> 1-Naphthol
- ModelSEED: (1S,2R)-Naphthalene epoxide = 1-Naphthol
- VMH: (1S,2R)-Naphthalene 1,2-Oxide => 1-Naphthol

Names: R07010; rxn924_v

Source identifiers: KEGG R07010, ModelSEED rxn04817, ModelSEED rxn32508, VMH HMR_7015
MetaNetX MNXR110723
